Characterised fungal biosynthetic genes: beticolin 1 (FunBGCs)

Organism: Cercospora sp. JNU001

Genes, in cluster order
- BTG7 (WAU16867.1; 271 aa, +): short-chain dehydrogenase/reductase BTG7

References: PMID 35862137